# polymannosyl GlcNAc-diphospho-ditrans,octacis-undecaprenol kinase
EC 2.7.1.181
Class: Transferases > Transferring phosphorus-containing groups > Phosphotransferases with an alcohol group as acceptor
Systematic name: ATP:alpha-D-Man-(1->2)-alpha-D-Man-(1->2)-[alpha-D-Man-(1->3)-alpha-D-Man-(1->3)-alpha-D-Man-(1->2)-alpha-D-Man-(1->2)]n-alpha-D-Man-(1->3)-alpha-D-Man-(1->3)-alpha-D-Man-(1->3)-alpha-D-GlcNAc-diphospho-ditrans,octacis-undecaprenol 3-phosphotransferase
Also called: WbdD; ATP:alpha-D-Man-(1->2)-alpha-D-Man-(1->2)-alpha-D-Man-(1->3)-alpha-D-Man-(1->3)-[alpha-D-Man-(1->2)-alpha-D-Man-(1->2)-alpha-D-Man-(1->3)-alpha-D-Man-(1->3)]n-alpha-D-Man-(1->3)-alpha-D-Man-(1->3)-alpha-D-GlcNAc-diphospho-ditrans,octacis-undecaprenol 3-phosphotransferase

Reaction
- ATP + alpha-D-Man-(1->2)-alpha-D-Man-(1->2)-[alpha-D-Man-(1->3)-alpha-D-Man-(1->3)-alpha-D-Man-(1->2)-alpha-D-Man-(1->2)]n-alpha-D-Man-(1->3)-alpha-D-Man-(1->3)-alpha-D-Man-(1->3)-alpha-D-GlcNAc-diphospho-ditrans,octacis-undecaprenol = ADP + 3-O-phospho-alpha-D-Man-(1->2)-alpha-D-Man-(1->2)-[alpha-D-Man-(1->3)-alpha-D-Man-(1->3)-alpha-D-Man-(1->2)-alpha-D-Man-(1->2)]n-alpha-D-Man-(1->3)-alpha-D-Man-(1->3)-alpha-D-Man-(1->3)-alpha-D-GlcNAc-diphospho-ditrans,octacis-undecaprenol

Reactions in KEGG
- ATP + alpha-D-Man-(1->2)-alpha-D-Man-(1->2)-[alpha-D-Man-(1->3)-alpha-D-Man-(1->3)-alpha-D-Man-(1->2)-alpha-D-Man-(1->2)]n-alpha-D-Man-(1->3)-alpha-D-Man-(1->3)-alpha-D-Man-(1->3)-alpha-D-GlcNAc-diphospho-ditrans,octacis-undecaprenol <=> ADP + 3-O-Phospho-alpha-D-Man-(1->2)-alpha-D-Man-(1->2)-[alpha-D-Man-(1->3)-alpha-D-Man-(1->3)-alpha-D-Man-(1->2)-alpha-D-Man-(1->2)]n-alpha-D-Man-(1->3)-alpha-D-Man-(1->3)-alpha-D-Man-(1->3)-alpha-D-GlcNAc-diphospho-ditrans,octacis-undecaprenol (R10657)

Substrates
- ATP; alpha-D-Man-(1->2)-alpha-D-Man-(1->2)-[alpha-D-Man-(1->3)-alpha-D-Man-(1->3)-alpha-D-Man-(1->2)-alpha-D-Man-(1->2)]n-alpha-D-Man-(1->3)-alpha-D-Man-(1->3)-alpha-D-Man-(1->3)-alpha-D-GlcNAc-diphospho-ditrans,octacis-undecaprenol

Products
- ADP; 3-O-phospho-alpha-D-Man-(1->2)-alpha-D-Man-(1->2)-[alpha-D-Man-(1->3)-alpha-D-Man-(1->3)-alpha-D-Man-(1->2)-alpha-D-Man-(1->2)]n-alpha-D-Man-(1->3)-alpha-D-Man-(1->3)-alpha-D-Man-(1->3)-alpha-D-GlcNAc-diphospho-ditrans,octacis-undecaprenol

Comment
- The enzyme is involved in the biosynthesis of the polymannose O-polysaccharide in the outer leaflet of the membrane of Escherichia coli serotype O9a. O-Polysaccharide structures vary extensively because of differences in the number and type of sugars in the repeat unit. The dual kinase/methylase WbdD also catalyses the methylation of 3-phospho-alpha-D-Man-(1->2)-alpha-D-Man-(1->2)-[alpha-D-Man-(1->3)-alpha-D-Man-(1->3)-alpha-D-Man-(1->2)-alpha-D-Man-(1->2)]n-alpha-D-Man-(1->3)-alpha-D-Man-(1->3)-alpha-D-Man-(1->3)-alpha-D-GlcNAc-diphospho-ditrans,octacis-undecaprenol (cf. EC 2.1.1.294, 3-O-phospho-polymannosyl GlcNAc-diphospho-ditrans,octacis-undecaprenol 3-phospho-methyltransferase).

Orthologs
- O-antigen chain-terminating bifunctional methyltransferase/kinase (wbdD, K18827)

History
- EC 2.7.1.181 created 2014, modified 2017

References
- Clarke BR et al. Nonreducing terminal modifications determine the chain length of polymannose O antigens of Escherichia coli and couple chain termination to polymer export via an ATP-binding cassette transporter. J Biol Chem 279:35709-18 (2004) PMID:15184370
- Clarke BR et al. Coordination of polymerization, chain termination, and export in assembly of the Escherichia coli lipopolysaccharide O9a antigen in an ATP-binding cassette transporter-dependent pathway. J Biol Chem 284:30662-72 (2009) PMID:19734145
- Clarke BR et al. In vitro reconstruction of the chain termination reaction in biosynthesis of the Escherichia coli O9a O-polysaccharide: the chain-length regulator, WbdD, catalyzes the addition of methyl phosphate to the non-reducing terminus of the growing glycan. J Biol Chem 286:41391-401 (2011) PMID:21990359
- Liston SD et al. Domain interactions control complex formation and polymerase specificity in the biosynthesis of the Escherichia coli O9a antigen. J Biol Chem 290:1075-85 (2015) PMID:25422321
